2/3-O-Ac-alpha-L-Fuc-(1->3)-alpha-D-Glc-PP-Und (cpd45537) in ModelSEED biochemistry

formula C69H112O17P2, charge -2, mass 1275.581; SMILES C/C=C(/C)CC/C=C(/C)CC/C=C(/C)CC/C=C(/C)CC/C=C(/C)CC/C=C(/C)CC/C=C(/C)CC/C=C(/C)CC/C=C(\C)CC/C=C(\C)CC/C=C(\C)COP(=O)([O-])OP(=O)([O-])O[C@H]1O[C@H](CO)[C@@H](O)[C@H](O[C@@H]2O[C@@H](C)[C@@H](O)[C@@H](O)[C@@H]2OC(C)=O)[C@H]1O; InChIKey XPRNJLLLULBNCK-UQDQIWAQSA-L

Synonyms: 2/3-O-acetyl-alpha-L-fucosyl-(1->3)-alpha-D-glucopyranosyl-diphosphoundecaprenol

MetaCyc CPD0-2661

Formed in:
- Acetyl-CoA + alpha-L-Fuc-(1->3)-alpha-D-Glc-PP-Und <=> CoA + 2/3-O-Ac-alpha-L-Fuc-(1->3)-alpha-D-Glc-PP-Und (rxn57294)
Consumed in:
- GDP-beta-L-fucose + 2/3-O-Ac-alpha-L-Fuc-(1->3)-alpha-D-Glc-PP-Und <=> GDP + H+ + alpha-L-Fuc-(1->4)-2/3-O-Ac-alpha-L-Fuc-(1->3)-alpha-D-Glc-PP-Und (rxn59029)